Ligand: PCA 4248
Type: synthetic organic

Targets:
- PAF receptor [PTAFR] (antagonist; pA2 7.4; human; Displacement of [3H]PAF binding to polymorphonuclear cells.; PMID 2170626)
- PAF receptor [PTAFR] (antagonist; pIC50 5.4; human; Inhibition of PAF-induced platelet aggregation.; PMID 2170626)